Proposed model of molecular targets of NSAIDs in enhancing Hsp90 inhibitor cytotoxicity of CD44highK562 cells
Nonsteroidal Anti-inflammatory Drugs Sensitize CD44-Overexpressing Cancer Cells to Hsp90 Inhibitor Through Autophagy Activation. Hyun-Jung Moon, et al. Oncol Res. 2019;27(7):835-847. PMC7848457, F9

A proposed model of molecular targets of NSAIDs in enhancing Hsp90 inhibitor cytotoxicity of CD44highK562 cells. Inhibition of Hsp90 leads to disruption of regulatory complexes of Hsp90 with HSF1 and client proteins involving mutp53, thereby causing HSF1-mediated induction of Hsp70, which is responsible for the resistance of CD44highK562 cells to Hsp90 inhibitor. NSAIDs inhibit phosphorylation of STAT3 that can upregulate HSF-1, resulting in reduced resistance against Hsp90 inhibitor in the cells. NSAIDs can promote autophagic cell death through inhibition of Akt/mTOR/p70S6K pathway and downregulation of Bcl-2/Mcl-1, which trigger autophagy-mediated degradation of multiple stemness-related marker proteins.

Text mining of the figure suggests these Homo sapiens genes: STAT3, MTOR, HSF1, CD44
